Organism: Francisella tularensis subsp. novicida (strain ATCC 15482 / CCUG 33449 / U112)

Sub-pathway: UDP from UMP (UMPK route)
Step 1 of 1: Uridylate kinase, gene pyrH (FTN_0229), UniProt A0Q4H3, EC 2.7.4.22
  UMP + ATP = UDP + ADP [RHEA:24400]
  Regulation: Inhibited by UTP.
  Location: Cytoplasm
  Evidence for the pathway: by sequence model

Sub-pathway: CTP from UDP
Step 2 of 2: CTP synthase, gene pyrG (FTN_0270), UniProt A0Q4L3, EC 6.3.4.2
  UTP + L-glutamine + ATP + H2O = CTP + L-glutamate + ADP + phosphate + 2 H(+) [RHEA:26426]
  L-glutamine + H2O = L-glutamate + NH4(+) [RHEA:15889]
  UTP + NH4(+) + ATP = CTP + ADP + phosphate + 2 H(+) [RHEA:16597]
  Regulation: Allosterically activated by GTP, when glutamine is the substrate; GTP has no effect on the reaction when ammonia is the substrate. The allosteric effector GTP functions by stabilizing the protein conformation that binds the tetrahedral intermediate(s) formed during glutamine hydrolysis. Inhibited by the product CTP, via allosteric rather than competitive inhibition.
  Evidence for the pathway: by sequence model

Pathway: CTP biosynthesis via de novo pathway (pyrimidine metabolism) in Francisella tularensis subsp. novicida (strain ATCC 15482 / CCUG 33449 / U112).
